Relations of Homo sapiens 4-hydroxy-3-[1-(4-hydroxyphenyl)-3-oxobutyl]-2H-chromen-2-one in Comparative Toxicogenomics Database, through Pathway Commons

4-hydroxy-3-[1-(4-hydroxyphenyl)-3-oxobutyl]-2H-chromen-2-one is produced from warfarin.